Relations of Homo sapiens SNORA64 in Comparative Toxicogenomics Database, through Pathway Commons

SNORA64 is affected by 17beta-estradiol [PMID 31614463]; Resveratrol [PMID 26667767]; aflatoxin B1 [PMID 20106945]; bisphenol A [PMID 31715268]; cyclosporin A [PMID 20106945, 21632981]; doxorubicin [PMID 29803840]; lipopolysaccharide [PMID 26667767]; methylisothiazolinone [PMID 31629900]; versicolorin A [PMID 32106047].